Organism: Cereibacter sphaeroides (strain KD131 / KCTC 12085) (Rhodobacter sphaeroides)

Sub-pathway: AMP from IMP
Step 1 of 2: Adenylosuccinate synthetase, gene purA (RSKD131_1694), UniProt B9KKA7, EC 6.3.4.4
  IMP + L-aspartate + GTP = N(6)-(1,2-dicarboxyethyl)-AMP + GDP + phosphate + 2 H(+) [RHEA:15753]
  Cofactors: Mg(2+)
  Location: Cytoplasm
  Function: Plays an important role in the de novo pathway of purine nucleotide biosynthesis. Catalyzes the first committed step in the biosynthesis of AMP from IMP.
  Evidence for the pathway: by sequence model

Pathway: AMP biosynthesis via de novo pathway (purine metabolism) in Cereibacter sphaeroides (strain KD131 / KCTC 12085) (Rhodobacter sphaeroides).
